# class a rhodopsin steroid
Organism: Homo sapiens
Source: GPCRdb, functional category of intercellular communication
Parent category: receptor

Members (2):
1. GPBAR1, GPER1